Reaction: UDP + kaempferol-3-rutinoside = UDP-beta-L-rhamnose + kaempferol 3-O-beta-D-glucoside
Mass and charge balanced.
Compounds:
- UDP (MNXM1102128; chebi:58223), C9H11N2O12P2, charge -3, SMILES O=C1C=CN([C@@H]2O[C@H](COP(=O)([O-])OP(=O)([O-])[O-])[C@@H](O)[C@H]2O)C(=O)N1
- kaempferol-3-rutinoside (MNXM527643; chebi:69657), C27H30O15, charge 0, SMILES C[C@@H]1O[C@@H](OC[C@H]2O[C@@H](OC3=C(C4=CC=C(O)C=C4)OC4=CC(O)=CC(O)=C4C3=O)[C@H](O)[C@@H](O)[C@@H]2O)[C@H](O)[C@H](O)[C@H]1O
- UDP-beta-L-rhamnose (MNXM1104675; chebi:83836), C15H22N2O16P2, charge -2, SMILES C[C@@H]1O[C@H](OP(=O)([O-])OP(=O)([O-])OC[C@H]2O[C@@H](N3C=CC(=O)NC3=O)[C@H](O)[C@@H]2O)[C@H](O)[C@H](O)[C@H]1O
- kaempferol 3-O-beta-D-glucoside (MNXM1371610; chebi:169942), C21H19O11, charge -1, SMILES O=C1C(O[C@@H]2O[C@H](CO)[C@@H](O)[C@H](O)[C@H]2O)=C(C2=CC=C(O)C=C2)OC2=C1C(O)=CC([O-])=C2

The same reaction in each source database:
- KEGG: Kaempferol 3-O-glucoside + UDP-L-rhamnose <=> Kaempferol-3-O-rutinoside + UDP

Names: UDP-L-rhamnose:flavonol-3-O-D-glucoside L-rhamnosyltransferase; flavonol-3-O-glucoside L-rhamnosyltransferase
EC numbers: 2.4.1.159 (flavonol-3-O-glucoside L-rhamnosyltransferase)
Source identifiers: KEGG R12046
MetaNetX MNXR163619
